Pathway figure: Epithelial cell alarmin cytokines: Frontline mediators of the asthma inflammatory response
Paper: Epithelial cell alarmin cytokines: Frontline mediators of the asthma inflammatory response. Marc Duchesne, et al. Front Immunol. 2022;13:975914. PMC9616080, F3
Possible Homo sapiens genes, matched automatically to the figure's text: SMURF2, DAZAP2, TRAF6, TRAF4, IL17RB

Caption: IL-25 signalling pathways through Act1. The IL-17E/IL-25 signaling pathway requires a heterodimer of IL-17RA and IL-17RB which allows interactions with Act1. Act1 recruits TRAF4 and TRAF6 which activates gene upregulation through NF-kB. SMURF2 removes the inhibitory effects of DAZAP2 which allows upregulation through MAP kinases and induces JAK2 to signal through STAT5 for IL-4, IL-9 and IL-13. The IL-25 pathways available represent the resolved pathways in T cell and airway epithelial cells, but IL-25 receptors are also found on mast cells, eosinophils, basophils, and other immune cells.
